Reaction: Myristoyl-CoA + Acceptor <-> trans-Tetradec-2-enoyl-CoA + Reduced acceptor (SABIO-RK)

Bos taurus: long-chain-acyl-CoA dehydrogenase (EC 1.3.8.8). Source: Purification and Properties of Acyl Coenzyme A Dehydrogenases from Bovine Liver. Formation of 2-trans,4-cis-decadienoyl Coenzyme A (PMID 6546382).
  Acceptor + Myristoyl-CoA => trans-Tetradec-2-enoyl-CoA + Reduced acceptor; tissue liver; pH 8, 30 °C; Km(Myristoyl-CoA) 0.00038 M, Vmax 0.0004667 katal g^-1, concentration(Myristoyl-CoA) 0.0001 to 0.01 M
Bos taurus: long-chain-acyl-CoA dehydrogenase (EC 1.3.8.8), ACADM (Q3SZB4). Source: Purification and Properties of Acyl Coenzyme A Dehydrogenases from Bovine Liver. Formation of 2-trans,4-cis-decadienoyl Coenzyme A (PMID 6546382).
  Myristoyl-CoA + Acceptor => Reduced acceptor + trans-Tetradec-2-enoyl-CoA; tissue liver; pH 8, 30 °C; concentration(Myristoyl-CoA) 1e-06 to 0.0001 M, Vmax 7.5e-06 katal g^-1, Km(Myristoyl-CoA) 5.7e-06 M